# salicyloyl-CoA 5-hydroxylase
KEGG ortholog K21684
Symbol: sdgC
EC: 1.14.13.209

[Functional classification]
  KEGG Orthology (KO) > Not Included in Pathway or Brite > Unclassified: metabolism > Enzymes with EC numbers
  Enzymes > 1. Oxidoreductases > 1.14  Acting on paired donors, with incorporation or reduction of molecular oxygen > 1.14.13  With NADH or NADPH as one donor, and incorporation of one atom of oxygen into the other donor > 1.14.13.209  salicyloyl-CoA 5-hydroxylase

[Cross-references]
  COG: COG0654

[References]
  Ishiyama D et al. Novel pathway of salicylate degradation by Streptomyces sp. strain WA46. Appl Environ Microbiol 70:1297-306 (2004) doi:10.1128/AEM.70.3.1297-1306.2004
